Class: protein

Ligands:
AZD5582 (antagonist; pIC50 7.8; human; PMID 24320998)
GDC-0152 (antagonist; pKi 7.8; human; PMID 22413863)
SM-337 (antagonist; pKi 8.8; human; PMID 19049347)
birinapant (antagonist; pKd 9.0; human; PMID 23225169)
xevinapant (antagonist; pKi 8.7; human; PMID 21443232)
BV-6 (inhibitor, inhibition; pKd 6.3-7.5; human; PMID 18022362)
LCL161 (inhibitor, inhibition, family selective; pIC50 7.2; human; PMID 24083782)
SM-122 (inhibitor, inhibition; pKi 9.0; human; PMID 19049347)
tolinapant (inhibitor, inhibition; pIC50 9.7; human; PMID 30091600)
compound 20 [PMID: 34432979] (binding; pIC50 7.1; human; PMID 34432979)

Target: baculoviral IAP repeat containing 2
Family: Inhibitors of apoptosis (IAP) protein family
Genes: human BIRC2; mouse Birc2; rat Birc2